ANKHD1-EIF4EBP3 (ANKHD1-EIF4EBP3 readthrough)
Signalling relations curated in SPIKE. Organism: Homo sapiens.

Interacts with: YWHAG (Y2H) [PMID 20936779]; YWHAE (Y2H) [PMID 20936779]